SP110: innate immunity interactions
Curated in InnateDB. Organism: Homo sapiens.

- IRF1 interacts with SP110 (physical association; SP110 dna). chromatin immunoprecipitation assay, B cell, plasmacytoma cell line, PMID 20421211
- SP110 interacts with PRDM1 (physical association; SP110 dna). chromatin immunoprecipitation assay, B cell, plasmacytoma cell line, PMID 20421211; electrophoretic mobility supershift assay, fibroblast, kidney, PMID 20421211